# Cellopentaose + H2O <=> Cellotetraose + D-Glucose
KEGG reaction R06107

## Equation
Cellopentaose + H2O <=> Cellotetraose + D-Glucose

## Compounds
  H2O (C00001, H2O)
  D-Glucose (C00031, C6H12O6)

## Enzymes
  glucan 1,4-beta-glucosidase (EC 3.2.1.74)

## Comment
  Same as: R03802
